A KEGG ortholog group

## Diseases
- Prader-Willi syndrome (H00478)

## Functional classification
- KEGG Orthology (KO) > Not Included in Pathway or Brite > Unclassified: genetic information processing > Transcription

The ortholog described above: small nuclear ribonucleoprotein N
KEGG ortholog K11100
Symbol: SNRPN, SMN

## Genes in model organisms
- Homo sapiens (human): SNRPN
- Mus musculus (house mouse): Snrpn
- Rattus norvegicus (rat): Snrpn

## Cross-references
- GO: 0030532

## References
- Lee SH et al. Variable methylation of the imprinted gene, SNRPN, supports a relationship between intracranial germ cell tumours and neural stem cells. J Neurooncol 101:419-28 (2011) doi:10.1007/s11060-010-0275-9
